Target: NBR1
Organism: Homo sapiens
Identifier: Q14596
Protein name: Next to BRCA1 gene 1 protein

Regulation collected from pathway and interaction resources:
MAP1LC3B (Microtubule-associated protein 1 light chain 3 beta) inhibits NBR1 [ELM, HINT, InnateDB, IntAct, SIGNOR, SPIKE; PMID 19250911, 21620860, 20562859, 24879152, 23022382]
GSK3A (Glycogen synthase kinase-3 alpha) inhibits NBR1 [HINT, IntAct, PhosphoSite, SIGNOR; PMID 20368287, 24879152, 30824926, 33961781]
MAP1LC3C (Microtubule-associated protein 1 light chain 3 gamma) inhibits NBR1 [ELM, HINT, InnateDB, IntAct, SIGNOR; PMID 19250911, 21620860, 20562859, 23022382]
GSK3B (Glycogen synthase kinase-3 beta) inhibits NBR1 [IntAct, PhosphoSite, SIGNOR; PMID 24879152]
TTN (Titin) acts on NBR1 [HPRD, Lit-BM-17, PhosphoPoint; PMID 15802564]
Signalling regulators without a cited paper, each activates NBR1: TBK1 [KEGG-MEDICUS]
FOXP3 (Forkhead box protein P3) regulates transcription of NBR1 [HTRIdb; PMID 20554955]
Phosphorylation at Thr586 by GSK3B [PhosphoSite, SIGNOR; PMID 24879152]; GSK3A [PhosphoSite, SIGNOR; PMID 24879152]
Binding partners, no direction known: CIB1 [HPRD, SPIKE; PMID 11856312, 16713569]; FEZ1 [HPRD, Lit-BM-17, SPIKE; PMID 11856312, 16713569]; NBR1 [HINT, HPRD, InnateDB; PMID 12813044, 15802564]; RPS27A [DOMINO, SPIKE; PMID 19427866, 19250911]; UBC [DOMINO, HINT, IntAct, Lit-BM-17, SPIKE; PMID 19427866, 19250911, 23649778, 24692539, 24879152, 28190767, 31699778]; USP8 [Lit-BM-17, SPIKE; PMID 19427866]; VTA1 [HPRD, SPIKE; PMID 16189514, 16713569]

Intercellular roles and location: intracellular